KIF14: pathway-derived functional interactions
Reactome functional interaction network. Organism: Homo sapiens.

KIF14 is functionally linked, without direction, to [same complex, shared input] CIT, PRC1, RAC1, RHOA, RHOB, RHOC.